VPS13B (Homo sapiens): relations recorded in Comparative Toxicogenomics Database
Gene-to-gene relations here were derived automatically, often by joining two papers through a shared chemical. They need not mean that one gene acts on the other.

VPS13B has its expression controlled by INS [PMID 28628672].
VPS13B is affected by (-)-epigallocatechin 3-gallate [PMID 22079256]; 2,3,7,8-tetrachlorodibenzodioxine [PMID 22574217]; 3-isobutyl-1-methyl-7H-xanthine [PMID 28628672]; 4,4'-sulfonyldiphenol [PMID 28628672]; Arsenic [PMID 25304211]; Delta(9)-tetrahydrocannabinol [PMID 29691375]; FR900359 [PMID 37730182]; Heliotrine [PMID 26100227]; O-methyleugenol [PMID 32234424]; Resveratrol [PMID 25888808]; Senkirkine [PMID 26100227]; aflatoxin B1 [PMID 19770486, 21641981, 22100608]; all-trans-retinoic acid [PMID 23724009]; amiodarone [PMID 19774075]; aristolochic acid A [PMID 33212167]; benzo[a]pyrene [PMID 19770486, 20064835, 20106945, 21632981, 26238291, 30157460]; benzo[a]pyrene diol epoxide I [PMID 20018196, 20382639, 26238291]; benzo[e]pyrene [PMID 30157460]; bisphenol A [PMID 31601247]; bisphenol F [PMID 28628672]; butanal [PMID 26079696]; caffeine [PMID 35688186]; carcinogenic agent [PMID 22269147]; cisplatin [PMID 27392435]; copper(II) chloride [PMID 17211630].
VPS13B is affected by dexamethasone [PMID 28628672]; doxorubicin [PMID 29803840]; ethyl methanesulfonate [PMID 23649840]; formaldehyde [PMID 23649840]; hydroquinone O-beta-D-glucopyranoside [PMID 17103032]; indometacin [PMID 28628672]; methapyrilene [PMID 30157460]; methotrexate [PMID 17400583]; mutagen [PMID 22269147]; ozone [PMID 35430440]; paracetamol [PMID 21420995]; potassium chromate [PMID 22079256]; pyrrolizidine alkaloid [PMID 26100227]; senecionine [PMID 26100227]; sodium dichromate [PMID 17685462]; uranium atom [PMID 15672453]; valproic acid [PMID 29154799].